Text mining of the figure suggests these Homo sapiens genes: CORIN, CRNKL1, SMCHD1, BAK1, LRP5, BEST1, BEST2, BEST3, BEST4, DNAJC22

Caption: The processes modulated by CLE signaling pathways and their impact on cells. CLEs bind to receptors, including CLV2, CLV3, BAMs, TDR, CIK2, and ACR4, triggering the recruitment of co-receptors CRN, RPK2, and BAK1 to the complex. These initial interactions initiate downstream signaling cascades regulating SAM homeostasis, xylem differentiation, cambial cell division, protophloem differentiation, columella stem cells, and lateral root development. Arrows and bars represent positive and negative regulation, while solid and dashed lines denote direct and indirect regulation
Paper: Small Peptides: Orchestrators of Plant Growth and Developmental Processes. Shuaiqi Lu, et al. Int J Mol Sci. 2024 Jul;25(14). PMC11276966, F4
Pathway figure: Processes modulated by CLE signaling pathways and their impact on cells
